Automatic matches of the figure's words to Homo sapiens gene names (unchecked): ACLY, FASN, FAS

Caption: Lipid sources include the de novo fatty acid synthesis pathway and exogenous lipid uptake. In this process, citric acid from the tricarboxylic acid cycle (TCA cycle) crosses the mitochondrial membrane and enters the cytosol. Subsequently, ATP citrate lyase (ACLY) releases Acetyl-CoA, which plays a crucial role in the fatty acid synthesis pathway. Acetyl-CoA is then catalyzed by acetyl-CoA carboxylase (ACC) to form malonyl-CoA (Malony-CoA), and fatty acid synthase (FASN) further catalyzes the synthesis of fatty acids and, consequently, lipids. Additionally, fatty acid-binding proteins (FABPs) facilitate the conversion of exogenous lipids and lipoproteins into lipids. ACLY, ATP citrate lyase; ACC, acetyl-CoA carboxylase; FA, fatty acid; FABPs, fatty acid-binding proteins; FASN, fatty acid synthase; TCA cycle, tricarboxylic acid cycle.
Paper: Lipid metabolism as a target for cancer drug resistance: progress and prospects. Zi’an Wang, et al. Front Pharmacol. 2023;14(4):1274335. PMC10571713, F1
Pathway figure: Lipid sources include the de novo fatty acid synthesis pathway and exogenous lipid uptake
